Pathway figure: Gut triglyceride production
Paper: Gut triglyceride production. Xiaoyue Pan, et al. Biochim Biophys Acta. ;1821(5):727-735. PMC3319358, F2
Possible Homo sapiens genes, matched automatically to the figure's text: DGAT1, MGAT2, DGAT2, ACAT2, TG, SAR1B, SNAR-E, VAMP7, BLM
Possible Mus musculus genes, matched automatically to the figure's text: fa, Dgat1, Mgat2, Dgat2, Acat2, Tg, Sar1b, Vamp7, Blm

Caption: Apart from diffusion, the transport of free fatty acids (FA) across the brush border membrane (BBM) is facilitated by different proteins, such as plasma membrane fatty acid binding protein (FABPpm), fatty acid transport protein 4 (FATP4), and fatty acid translocase (FAT/CD36). It is then translocated to the endoplasmic reticulum (ER) by cytosolic fatty acid binding proteins (L-FABP and I-FABP). MGAT and DGAT enzymes then convert MAG and FA to TAG with an intermediate synthesis of DAG.Cholesterol uptake is facilitated by Niemann-Pick C-1-like 1 (NPC1L1). There is evidence for the involvement of other proteins in this pathway such as SR-B1. In the intracellular compartment, free cholesterol has two fates. It can be exported back to the intestinal lumen by ATP-binding cassette transporters G5 and G8 (ABCG5/8) or converted to cholesterol esters by acyl CoA cholesterol acyltransferases 1& 2 (ACAT1 & ACAT2).Newly translated apolipoprotein B (apoB-48) is lipidated by microsomal triglyceride transport protein (MTP) to form primordial chylomicrons (CM) that is further expanded in size by the addition of TAG in the core by MTP to form a pre-CM. These particles also acquire apoAIV at this time. Prechylomicrons are concentrated and exported from the ER in PCTVs. L-FABP facilitates the budding of PCTV from the ER. These vesicles then fuse with the cis-Golgi in a process that requires VAMP7. In the Golgi, apoA1 is added to prechylomicrons. Later, these particles are transported to plasma membrane using different transport vesicles and are ultimately released towards the basolateral side by enterocytes.TAG are exclusively transported via the CM pathway. By contrast, cholesterol is transported across the intestinal epithelial cells by two pathways. One pathway is the same as the CM pathway. In this pathway free cholesterol and esterified cholesterol are added onto CM by MTP. In the second apoB-independent pathway, cholesterol is secreted involving ABCA1 and apoAI.ApoAI is synthesized in the ER and transported independent of CMs to the Golgi where some of it associates with CMs and the rest is secreted independent of CMs. The free apoAI might play a role in cholesterol transport.
